Multi-Marker Genetic Association Test Based on the Rasch Model Applied to Alzheimer’s Disease
A Multi-Marker Genetic Association Test Based on the Rasch Model Applied to Alzheimer’s Disease. Wenjia Wang, et al. PLoS One. 2015;10(9):e0138223. PMC4574966, F3

resulting from the 20 top genes given in (top genes are in orange).

Possible Homo sapiens genes, matched automatically to the figure's text: YWHAG, RPS6, PABPC1, MARCKS, TGM2, APOE, CRYAB, VKORC1L1, E2F6, CNTF, TP73, ACO2, AEN, PSMA5, PLK1, PSMC2, ATXN3, NUPR1
Possible Mus musculus genes, matched automatically to the figure's text: Ywhag, Rps6, Pabpc1, Marcks, Tgm2, Apoe, Cryab, Vkorc1l1, E2f6, Cntf, Apk, Aco2, Aen, Psma5, Plk1, Psmc2, Atxn3, Nupr1
